ZK159222
Homo sapiens, Comparative Toxicogenomics Database, MeSH C410228

Interactions in context:
- ZK159222 inhibits the reaction [Calcitriol results in increased expression of CALB1 mRNA] (PMID 15922086)
- ZK159222 inhibits the reaction [Calcitriol results in increased expression of CALB1 protein] (PMID 15922086)
- ZK159222 inhibits the reaction [Calcitriol results in increased expression of CD14 protein] (PMID 14729647)
- ZK159222 inhibits the reaction [Calcitriol results in increased expression of CEBPB protein] (PMID 14729647)
- ZK159222 inhibits the reaction [Calcitriol results in increased expression of RB1 protein] (PMID 14729647)
- ZK159222 inhibits the reaction [Calcitriol results in increased expression of VDR mRNA] (PMID 15922086)
- ZK159222 inhibits the reaction [Calcitriol results in increased expression of VDR protein] (PMID 15922086)
